Carotenoid biosynthesis pathway and related enzymes in plants
Metabolic engineering of carotenoids in transgenic sweetpotato. Le Kang, et al. Breed Sci. 2017 Jan;67(1):27-34. PMC5407916, F1

Carotenoid biosynthesis pathway and related enzymes in plants. IPP, isopentenyl diphosphate; DMAPP, dimethylallyl diphosphate; GGPS, geranylgeranyl pyrophosphate synthase; GGPP, geranylgeranyl pyrophosphate; PSY, phytoene synthase; PDS, phytoene desaturase; ZDS, f-carotene desaturase; CRTISO, carotenoid isomerase; LCY-ɛ, lycopene ɛ-cyclase; LCY β, lycopene β-cyclase; CHY-ɛ, ɛ-ring hydroxylase; CHY-β, β-carotene hydroxylase; VDE, violaxanthin de-epoxidase; ZEP, zeaxanthin epoxidase; NXS, neoxanthin synthase; CCD, carotenoid cleavage dioxygenase; NCED, 9-cis-epoxycarotenoids dioxygenase; ABA, abscisic acid; Or, orange.

Possible Homo sapiens genes, matched automatically to the figure's text: RUNX2, SLC26A4
